MNXR130665: carbonyl reductase (NADPH)

Reaction: adamantanone + H(+) + NADPH = Adamantanol + NADP(+)
Mass and charge balanced.
Compounds:
- adamantanone (MNXM10588; chebi:40611), C10H14O, charge 0, SMILES O=C1C2CC3CC(C2)CC1C3
- H(+) (MNXM1; mnx:PROTON), H, charge 1, SMILES [H+]
- NADPH (MNXM738702; chebi:57783), C21H26N7O17P3, charge -4, SMILES NC(=O)C1=CN([C@@H]2O[C@H](COP(=O)([O-])OP(=O)([O-])OC[C@H]3O[C@@H](N4C=NC5=C4N=CN=C5N)[C@H](OP(=O)([O-])[O-])[C@@H]3O)[C@@H](O)[C@H]2O)C=CC1
- Adamantanol (MNXM40248; sabiorkM:26780), C10H16O, charge 0, SMILES OC12CC3CC(CC(C3)C1)C2
- NADP(+) (MNXM5; chebi:58349), C21H25N7O17P3, charge -3, SMILES NC(=O)C1=CC=C[N+]([C@@H]2O[C@H](COP(=O)([O-])OP(=O)([O-])OC[C@H]3O[C@@H](N4C=NC5=C4N=CN=C5N)[C@H](OP(=O)([O-])[O-])[C@@H]3O)[C@@H](O)[C@H]2O)=C1
EC numbers: 1.1.1.184 (carbonyl reductase (NADPH))

The same reaction in each source database:
- SABIO-RK 11634: H+ + NADPH + Adamantanone = NADP+ + Adamantanol
